Complex: SNARE complex (SNAP23, STX4, VAMP1)
Species: Homo sapiens
Database: CORUM
Description: SNARE (N-ethylmaleimide-sensitive factor attachment protein receptor) complexes are responsible for membrane fusion in the secretory pathway.
Functions: synaptic vesicle exocytosis; SNARE complex; neutrophil degranulation; synaptic vesicle transport; membrane fusion; tertiary granule; secretory vesicle
Cell line: human neutrophil-differentiating HL-60 cells; human peripheral blood neutrophils
Purification: coimmunoprecipitation; electron microscopy; far western blotting; fluorescence microscopy
Reference: PMID 16920918

Subunits (3):
- SNAP23 (synaptosome associated protein 23): Synaptosomal-associated protein 23
- STX4 (syntaxin 4): Syntaxin-4
- VAMP1 (vesicle associated membrane protein 1): Vesicle-associated membrane protein 1
